# geranylgeranyl-diphosphate diphosphate-lyase (cembrene-C-forming)
KEGG reaction R10896

## Equation
Geranylgeranyl diphosphate <=> Cembrene C + Diphosphate

## Compounds
Diphosphate (C00013, H4P2O7)
Geranylgeranyl diphosphate (C00353, C20H36O7P2)
Cembrene C (C20922, C20H32)

## Substrate-product pairs
Geranylgeranyl diphosphate / Cembrene C (RC01820)

## Enzymes
cembrene C synthase (EC 4.2.3.148)

## Cross-references
RHEA: 42991
